MNXR201322: phenylsuccinyl-CoA transferase

Reaction: succinyl-CoA + (indol-3-yl)acetate = succinate + (indol-3-yl)acetyl-CoA
Mass and charge balanced.
Compounds:
- succinyl-CoA (MNXM1104774; chebi:57292), C25H35N7O19P3S, charge -5, SMILES CC(C)(COP(=O)([O-])OP(=O)([O-])OC[C@H]1O[C@@H](N2C=NC3=C2N=CN=C3N)[C@H](O)[C@@H]1OP(=O)([O-])[O-])[C@@H](O)C(=O)NCCC(=O)NCCSC(=O)CCC(=O)[O-]
- (indol-3-yl)acetate (MNXM383; chebi:30854), C10H8NO2, charge -1, SMILES O=C([O-])CC1=CNC2=C1C=CC=C2
- succinate (MNXM25; chebi:30031), C4H4O4, charge -2, SMILES O=C([O-])CCC(=O)[O-]
- (indol-3-yl)acetyl-CoA (MNXM735462; chebi:57271), C31H39N8O17P3S, charge -4, SMILES CC(C)(COP(=O)([O-])OP(=O)([O-])OC[C@H]1O[C@@H](N2C=NC3=C2N=CN=C3N)[C@H](O)[C@@H]1OP(=O)([O-])[O-])[C@@H](O)C(=O)NCCC(=O)NCCSC(=O)CC1=CNC2=C1C=CC=C2
EC numbers: 2.8.3.28 (phenylsuccinyl-CoA transferase)

The same reaction in each source database:
- Rhea 69747: (indol-3-yl)acetate + succinyl-CoA = (indol-3-yl)acetyl-CoA + succinate
